ANAPC7: pathway-derived functional interactions
Reactome functional interaction network. Organism: Homo sapiens.

ANAPC7 acts on [catalysis, inhibition, same complex, shared input] CDK2.
ANAPC7 acts on [catalysis, same complex, shared input] RPS27A, UBA52, UBB, UBC.
ANAPC7 acts on [catalysis] CDC6, CDT1, GMNN.
ANAPC7 acts on and is acted on by [catalysis, same complex, shared input] ANAPC1, ANAPC10, ANAPC11, ANAPC15, ANAPC16, ANAPC2, ANAPC4, ANAPC5, BUB1B, BUB3, CDC16, CDC20, CDC23, CDC26, CDC27, CDK1, MAD2L1, UBE2C, UBE2D1, UBE2E1, UBE2S.
ANAPC7 acts on and is inhibited (-) by [activation, inhibition, same complex, shared input] EHMT1, EHMT2.
ANAPC7 acts on and is inhibited (-) by [activation, inhibition] VENTX.
ANAPC7 is acted on by [catalysis, same complex, shared input] CCNB1, PLK1.
ANAPC7 is acted on by [catalysis] ADRM1, PSMA1, PSMA2, PSMA3, PSMA4, PSMA5, PSMA6, PSMA7, PSMB1, PSMB2, PSMB3, PSMB4, PSMB5, PSMB6, PSMB7, PSMC1, PSMC2, PSMC3, PSMC4, PSMC5, PSMC6, PSMD1, PSMD11, PSMD12, PSMD13, PSMD14, PSMD2, PSMD3, PSMD6, PSMD7, PSMD8, SEM1.
ANAPC7 is functionally linked, without direction, to [same complex, shared input] AURKA, AURKB, FZR1, NEK2, PTTG1, RB1, SKP2.
ANAPC7 is functionally linked, without direction, to [same complex] ANAPC13.
ANAPC7 is functionally linked, without direction, to [same reaction] CEBPB, NFKB1, RELA.
ANAPC7 is inhibited by (-) [inhibition] CDKN1A, CDKN1B.